CPD-19309 (cpd37198) in ModelSEED biochemistry

formula C85H141N2O33P4R, charge -4; SMILES *C[C@H](O)[C@H](O)[C@@H](COP(=O)([O-])OC[C@@H](O)COP(=O)([O-])O[C@H]1[C@H](O)[C@H](NC(C)=O)[C@H](OC2[C@@H](CO)O[C@H](OP(=O)([O-])OP(=O)([O-])OC/C=C(/C)CC/C=C(/C)CC/C=C(/C)CC/C=C(/C)CC/C=C(/C)CC/C=C(/C)CC/C=C(/C)CC/C=C(/C)CC/C=C(\C)CC/C=C(\C)CCC=C(C)C)[C@H](NC(C)=O)[C@H]2O)O[C@@H]1CO)O[C@@H]1O[C@H](CO)[C@@H](O)[C@H](O)[C@H]1O

Synonyms: (2-Glc-Rib-ol)n-Rib-ol-P-Gro-P-ManNAc-GlcNAc-PP-undecaprenol; 4-O-[(2-O-beta-D-glucosyl)-ribityl)n-(ribityl)-(2R)-glycerophospho]-N-acetyl-beta-D-mannosaminyl-(1->4)-N-acetyl-alpha-D-glucosaminyl-diphospho-ditrans,octacis-undecaprenol

MetaCyc CPD-19309

Formed in:
- H2O [inside] + ATP [inside] + CPD-19309 [inside] => ADP [inside] + Phosphate [inside] + H+ [inside] + CPD-19309 [outside] (rxn43450)
- UDP-glucose + CPD-19308 <=> UDP + H+ + CPD-19309 (rxn45930, EC 2.4.1.53)
Consumed in:
- 1-Phosphatidyl-2-O-D-Ala-Glycerol + CPD-19309 <=> L-1-PHOSPHATIDYL-GLYCEROL + CPD-19310 (rxn45447)